Relations of Homo sapiens HLA-C in Comparative Toxicogenomics Database, through Pathway Commons
This database curates links between chemicals and genes. Its gene-to-gene pairs are inferred by rule, often only because both genes are linked to the same chemical, so the cited papers may not show a direct effect.

HLA-C has its expression controlled by FGF2 [PMID 37664457]; NOG [PMID 27188386].
HLA-C has its state changed by SLC22A1 [PMID 19629158].
HLA-C is affected by 1-chloro-2,4-dinitrobenzene; 17beta-estradiol [PMID 19619570]; 2,3,7,8-tetrachlorodibenzodioxine [PMID 19619570]; 4,4'-sulfonyldiphenol [PMID 34186270]; Arsenic [PMID 25304211]; Arsenic Trioxide [PMID 15725085, 15761015, 20458559]; CD437 [PMID 12958071]; Selenium [PMID 19244175]; Vitamin E [PMID 19244175]; abacavir; acrolein [PMID 32699268, 32845096]; all-trans-retinoic acid [PMID 15498508, 17218384, 33167477]; alpha-pinene [PMID 32699268]; benzo[a]pyrene [PMID 27901495]; benzo[a]pyrene diol epoxide I [PMID 19150397]; beryllium sulfate [PMID 16314022]; bisphenol A [PMID 25181051, 30903817, 33376534]; bleomycin A5 [PMID 21040473]; cisplatin [PMID 21858171]; cobalt dichloride [PMID 19320972, 19376846]; cyclosporin A [PMID 22147139]; dexamethasone [PMID 25047013]; dorsomorphin [PMID 27188386]; doxorubicin [PMID 29803840]; entinostat [PMID 27188386].
HLA-C is affected by hydrogen peroxide [PMID 12419474]; ivermectin [PMID 32959892]; lipopolysaccharide [PMID 30501627]; lithocholic acid [PMID 8196671]; menadione [PMID 20044591, 20829426]; methylmercury chloride [PMID 28001369]; mitomycin C [PMID 12760830]; ochratoxin A [PMID 29098329]; ozone [PMID 23033980, 32699268, 32845096]; paracetamol [PMID 26690555]; phenylmercury acetate [PMID 26272509, 27188386]; piroxicam [PMID 21858171]; sodium arsenite [PMID 20050688, 33939924]; sulfonamide; sulforaphane [PMID 31838189]; sunitinib [PMID 31533062]; tamibarotene [PMID 15498508]; tert-butyl hydroperoxide [PMID 12419474, 15336504]; trichostatin A [PMID 24935251]; valproic acid [PMID 19101580, 23179753, 24935251, 25979313, 26272509, 27188386 and 1 more]; volatile organic compound [PMID 32699268]; vorinostat [PMID 27188386]; zinc sulfate [PMID 12756304].
HLA-C is in a complex with CAPRIN1.